# SFI1
Organism: Homo sapiens
Identifier: A8K8P3
Protein name: Protein SFI1 homolog

Regulation collected from pathway and interaction resources:
AR (Androgen receptor) regulates transcription of SFI1 [HTRIdb; PMID 20610535]
Binding partners, no direction known: CETN2 [BioGRID, HINT, HPRD, IntAct, Lit-BM-17, SPIKE, Wang; PMID 14504268, 16956364, 19857500, 35271311, 16189514]; KRT19 [HPRD, SPIKE; PMID 16189514]; MDFI [HPRD, SPIKE; PMID 16189514, 16713569]

Intercellular roles and location: intracellular, transmembrane